Triacylglycerol biosynthesis in Glycine max (Soybean) (Glycine hispida)

Class: Glycerolipid metabolism

Member: Diacylglycerol O-acyltransferase 1A, gene DGAT1A (Glyma13g16560), UniProt Q5GKZ7, EC 2.3.1.20
  an acyl-CoA + a 1,2-diacyl-sn-glycerol = a triacyl-sn-glycerol + CoA [RHEA:10868] PMID:23322364
  Location: Endoplasmic reticulum membrane; Multi-pass membrane protein
  Evidence for the pathway: curator inference
Member: Diacylglycerol O-acyltransferase 1B, gene DGAT1B (Glyma17g053300), UniProt I1MSF2, EC 2.3.1.20
  an acyl-CoA + a 1,2-diacyl-sn-glycerol = a triacyl-sn-glycerol + CoA [RHEA:10868] PMID:23322364
  Location: Endoplasmic reticulum membrane; Multi-pass membrane protein
  Function: Major contributors to triacylglycerol (TAG) synthesis and oil accumulation in developing seeds. Catalyzes the acylation of the sn-3 hydroxy group of sn-1,2-diacylglycerol using acyl-CoA. Has a marked preference for oleoyl-CoA and sn-1,2-dioleoylglycerol over vernoloyl-CoA and sn-1,2-divernoloylglycerol.
  Evidence for the pathway: curator inference
Member: Diacylglycerol O-acyltransferase 1C, gene DGAT1C (Glyma09g07520), UniProt K7LC65, EC 2.3.1.20
  an acyl-CoA + a 1,2-diacyl-sn-glycerol = a triacyl-sn-glycerol + CoA [RHEA:10868]
  Location: Endoplasmic reticulum membrane; Multi-pass membrane protein
  Evidence for the pathway: curator inference
Member: Diacylglycerol O-acyltransferase 3-1, gene DGAT3-1, UniProt K7LZ65, EC 2.3.1.20
  an acyl-CoA + a 1,2-diacyl-sn-glycerol = a triacyl-sn-glycerol + CoA [RHEA:10868]
  Cofactors: [2Fe-2S] cluster
  Location: Cytoplasm
  Function: Involved in triacylglycerol (TAG) biosynthesis (By similarity). Catalyzes the acylation of the sn-3 hydroxy group of sn-1,2-diacylglycerol using acyl-CoA (By similarity).
  Evidence for the pathway: by similarity
Member: Diacylglycerol O-acyltransferase 3-2, gene DGAT3-2, UniProt I1MRZ6, EC 2.3.1.20
  an acyl-CoA + a 1,2-diacyl-sn-glycerol = a triacyl-sn-glycerol + CoA [RHEA:10868] PMID:35693158
  Cofactors: [2Fe-2S] cluster
  Location: Cytoplasm
  Function: Involved in triacylglycerol (TAG) biosynthesis (PubMed:35693158). Catalyzes the acylation of the sn-3 hydroxy group of sn-1,2-diacylglycerol using acyl-CoA (PubMed:35693158). Incorporates preferentially monounsaturated fatty acids (MUFAs), especially oleic acid (C18:1) and to some extent palmitoleic acid (C16:1), into TAGs accumulating in seeds oil (PubMed:35693158). Can also use, with low efficiency, hexadecanoic acid (C16:0), linoleic acid (C18:2) and linolenic acid (C18:3) as acyl-CoA substrates (PubMed:35693158).
  Evidence for the pathway: experimental (PMID:35693158)
